muricholic acid
Homo sapiens, Comparative Toxicogenomics Database, MeSH C004821

Interactions in context:
- [CYP3A4 protein results in increased hydroxylation of Chenodeoxycholic Acid] which results in increased abundance of muricholic acid (PMID 36473578)
- UGT2B4 protein results in increased glucuronidation of muricholic acid (PMID 1909626)

Effects on cell and tissue processes:
- [Ethanol affects bile acid metabolic process] which results in decreased abundance of muricholic acid, in Hepatocytes, Cell Line, Tumor (PMID 35149083)
